AAur_2567 regulon
Arthrobacter chlorophenolicus A6, RegPrecise 3

Biological process: Multidrug resistance; Multidrug efflux
Regulator family: GntR/Others
Regulator locus tag: Achl_2889
Regulog: AAur_2567 - Micrococcineae
Regulator type: Transcription factor
Size: 3 genes in 1 operons
Method: comparative genomics reconstruction; positions are relative to the first gene's start codon

Regulated operons:
- AAur_2567-lp_2743-lp_2744. Site: CATGGTTAGTTAGTCAAGTAAGTAACCAAC at -48 (score 6.5). Genes: AAur_2567 (Achl_2889): Transcriptional regulator, GntR family; lp_2743 (Achl_2888): ABC-type multidrug transport system, ATPase component; lp_2744 (Achl_2887): ABC-type multidrug transport system, permease component.
